Reaction: O-acetyl-L-serine (MNXM418) [side 1] = O-acetyl-L-serine (MNXM418) [side 2]
Mass and charge balanced. Transport between compartments.

The same reaction in each source database:
- BiGG: O-Acetyl-L-serine [periplasm] = O-Acetyl-L-serine [extracellular]
- BiGG: O-Acetyl-L-serine [cytosol] = O-Acetyl-L-serine [chloroplast]
- BiGG: O-Acetyl-L-serine [cytosol] = O-Acetyl-L-serine [mitochondrion]
- BiGG: O-Acetyl-L-serine [periplasm] = O-Acetyl-L-serine [cytosol]
- BiGG: O-Acetyl-L-serine [model boundary] = O-Acetyl-L-serine [extracellular]
- MetaCyc: O-acetyl-L-serine [inside] => O-acetyl-L-serine [outside]
- Rhea: O-acetyl-L-serine(in) = O-acetyl-L-serine(out)
- ModelSEED: O-Acetyl-L-serine [inside] = O-Acetyl-L-serine [outside]
- ModelSEED: O-Acetyl-L-serine [outside] = O-Acetyl-L-serine [inside]

Names: O-Acetyl-L-serine transport via diffusion (extracellular to periplasm); Efflux pump for O-acetylserine, chloroplast; Efflux pump for O-acetylserine, mitochondria; O-Acetyl-L-serine export via facilitated transport; O-Acetyl-L-serine exchange; O-acetyl-L-serine export; ACSERtex; O-Acetyl-L-serine transport via diffusion; RXN0-1923.ce; RXN0-1923.cp; efflux pump for O-acetylserine; TR_met102_c_x; efflux pump for O-acetylserine, chloroplast; R_ACSERthi; efflux pump for O-acetylserine, mitochondria; R_ACSERtmi

Source identifiers: BiGG ACSERtex, BiGG ACSERthi, BiGG ACSERtmi, BiGG ACSERtpp, BiGG EX_acser_e, MetaCyc RXN0-1923, Rhea 29659, ModelSEED rxn08059, ModelSEED rxn08060, ModelSEED rxn28608, ModelSEED rxn33475, ModelSEED rxn34353, ModelSEED rxn34480
MetaNetX MNXR95416
